MNXR176372: RXN-12348.c

Reaction: 3 S-adenosyl-L-homocysteine (MNXM1102167) + 3 H(+) (MNXM1) + Diacylglycerol-NNN-trimethylhomoserines (MNXM510823) = 3 S-adenosyl-L-methionine (MNXM1363767) + Diacylglycerolhomoserines (MNXM510825)
Mass and charge balanced.
Compounds:
- S-adenosyl-L-homocysteine (MNXM1102167; chebi:57856), C14H20N6O5S, charge 0, SMILES NC1=NC=NC2=C1N=CN2[C@@H]1O[C@H](CSCC[C@H]([NH3+])C(=O)[O-])[C@@H](O)[C@H]1O
- H(+) (MNXM1; mnx:PROTON), H, charge 1, SMILES [H+]
- Diacylglycerol-NNN-trimethylhomoserines (MNXM510823; seedM:cpd26959), C12H19NO7*2, charge 0, SMILES [*]C(=O)OC[C@H](COCC[C@@H](C(=O)[O-])[N+](C)(C)C)OC([*])=O
- S-adenosyl-L-methionine (MNXM1363767; chebi:59789), C15H23N6O5S, charge 1, SMILES C[S+](CC[C@H]([NH3+])C(=O)[O-])C[C@H]1O[C@@H](N2C=NC3=C2N=CN=C3N)[C@H](O)[C@@H]1O
- Diacylglycerolhomoserines (MNXM510825; seedM:cpd26961), C9H13NO7*2, charge 0, SMILES [*]C(=O)OC[C@H](COCC[C@H]([NH3+])C(=O)[O-])OC([*])=O
EC numbers: 2.1.1.M42

The same reaction in each source database:
- ModelSEED rxn22794 (RXN-12348.c): 3 S-Adenosyl-L-methionine + Diacylglycerolhomoserines = 3 S-Adenosyl-homocysteine + 3 H+ + Diacylglycerol-NNN-trimethylhomoserines
